DLG1 (discs, large homolog 1 (Drosophila))
Signalling relations curated in SPIKE. Organism: Homo sapiens.

- Interacts with: ATP2B2 (Y2H) [PMID 11274188, 17145710]; UBE4B [PMID 9192623]; LCK [PMID 9341123, 15699074]; LRP2 (IP) [PMID 16713569]; KCNA3 (IP) [PMID 9341123]; KIF13B (Y2H) [PMID 17145710]; KIF1B (Y2H) [PMID 17145710]; ATP2B4 [PMID 11274188]; PBK (Y2H) [PMID 10779557]; ACTN2 (IP) [PMID 16713569]; MAP3K3 (Y2H) [PMID 14743216, 17145710]; ADAM17 [PMID 12668732]